Mucopolysaccharidosis type IV
KEGG disease H00123
Category: Inherited metabolic disorder, Lysosomal disease

Mucopolysaccharidosis type IV (MPS4) is an autosomal recessive lysosomal storage disorder caused by a defect in one of the enzyme genes involved in glycosaminoglycan degradation. The defect results in the accumulation of keratan sulfate and chondroitin sulfate in many organs, as well as elevated metabolite levels in urine. Common signs and symptoms include normal cognition, coarse faces, and dysostosis multiplex.

Genes
  (MPS4A) GALNS (galactosamine (N-acetyl)-6-sulfatase)
  (MPS4B) GLB1 (galactosidase beta 1)

Pathways
  Glycosaminoglycan degradation (hsa00531)
  Lysosome (hsa04142)

Networks
  Glycosaminoglycan degradation (nt06012)

Drugs
  Elosulfase alfa

Parent group
  Mucopolysaccharidosis
  Lysosomal storage disease

Subgroups
  Morquio syndrome A (MPS4A)
  Morquio syndrome B (MPS4B)

Classification
  Human diseases in ICD-11 classification > 05 Endocrine, nutritional or metabolic diseases > Metabolic disorders > Inborn errors of metabolism > 5C56  Lysosomal diseases
  Pathway-based classification of diseases > Glycan/glycoprotein metabolism > nt06012  Glycosaminoglycan degradation

Comment
  Morquio syndrome B is allelic to the various forms of GM1-gangliosidosis (see, H00281). The latter disorders show central nervous system involvement.

Cross-references
  ICD-11: 5C56.32
  MeSH: D009085
  OMIM: 253000 253010

References
  Kolter T and Sandhoff K. Sphingolipid metabolism diseases. Biochim Biophys Acta 1758:2057-79 (2006) doi:10.1016/j.bbamem.2006.05.027
  Tomatsu S et al. Mucopolysaccharidosis IVA: four new exonic mutations in patients with N-acetylgalactosamine-6-sulfate sulfatase deficiency. Am J Hum Genet 58:950-62 (1996) PMID:8651279 [GALNS]
  Hofer D et al. GM1 gangliosidosis and Morquio B disease: expression analysis of missense mutations affecting the catalytic site of acid beta-galactosidase. Hum Mutat 30:1214-21 (2009) PMID:19472408 [GLB1]
